H2O + Forssman antigen <=> N-Acetyl-D-galactosamine + Globoside
KEGG reaction R05966

Equation
H2O + Forssman antigen <=> N-Acetyl-D-galactosamine + Globoside

Compounds
- H2O (C00001, H2O)
- N-Acetyl-D-galactosamine (C01132, C8H15NO6)

Pathways
- Glycosphingolipid biosynthesis - globo and isoglobo series (map00603)
- Metabolic pathways (map01100)

Enzymes
- alpha-N-acetylgalactosaminidase (EC 3.2.1.49)

Orthologs
- alpha-N-acetylgalactosaminidase (NAGA, K01204): human NAGA

Comment
- Same as: R04183
